EC 3.4.21.1: chymotrypsin (BRENDA) (part 1 of 11)
Reaction: Preferential cleavage: Tyr-/-, Trp-/-, Phe-/-, Leu-/-
Class: Hydrolases > Acting on peptide bonds (peptidases) > Serine endopeptidases
Synonyms: Alcalase, CHT, alpha-chymar ophth, avazyme, chymar, chymotest, enzeon, quimar, quimotrase, chymotrypsin A, E.C. 3.4.4.6, chymotrypsin B, E.C. 3.4.4.5, alpha chymar, alpha-chymotrypsin A, alpha-chymotrypsin, CTRA, CHY1, chymotrypsin C1, cationic chymotrypsin, alpha chymotrypsin, serine protease, chymotrypsin isoform Kh1, chymotrypsin isoform Kh2, chymotrypsin isoform Kh3, 4CHA, PEG-alpha-chymotrypsin, PEG-modified alpha-chymotrypsin, alpha-CT, chymotrypsin C, caldecrin, bovine alpha-chymotrypsin, Chtp, cellulomonadin, Ctrb, LBCP, lysosomal Bid cleavage protease, ChTRP, chymotrypsin-B, chymotrypsin, Chtr1, Chtr2, Chtr3, Chtr4, chymotrypsin I, chymotrypsin II, CHY20, alpha-Chy

Protein:
- Bos taurus, Gallus gallus, Mammalia, Canis lupus familiaris, Camelus bactrianus, Sus scrofa, Manduca sexta, Rattus norvegicus, Camelus dromedarius, Homo sapiens, Daphnia magna, Cellulomonas bogoriensis, Diatraea saccharalis, Tenebrio molitor, Struthio camelus, synthetic construct, Sardinops caeruleus, Carassius auratus, Pterygoplichthys disjunctivus, Sepia officinalis, Musca domestica, Dosidicus gigas, Escherichia coli, Escherichia coli MG1655, Panulirus interruptus [Stein 1987, Guyonnet 1999, Blow 1976, Rick 1974, Ryan 1965a, Williams 1983, Bolognesi 1990, Capasso 1997, Scheidig 1997, Asgeirsson 1991, Al-Ajlan 1997, Cutruzzola 1993, Carrea 1983, Peterson 1995, Birk 1976, Simon 2001, Ye 2001, Simon 2002, Kotorman 2003, Simon 2004, Djurdjevic-Pahl 2002, Case 2003, Belyaeva 2002, Wesolowska 2001, Kiczak 2001]
- further papers [Thompson 2003, Poerio 2003, Smoum 2003, Pochet 2000, Abell 2001, Han 2004, Sato 2000, Fernandez 2002, Fadnavis 2003, Gunther 2000, Bodi 2001, Spreti 2001, Yakoby 2004, Roussel 2001, O'Malley 2001, Kolodziej 2002, Chopin 2000, Al-Ajlan 2000, Komada 2002, Rajic 2001, Fischer 2002, Celej 2004, Hengge 2004, Castillo 2006, von Elert 2004]
- further papers [Tardioli 2005, Singh 2005, Nemoda 2006, Abuin 2005, Czapinska 2004, Thompson 2006, Matrai 2004, Shaw 2007, Spink 2007a, Rezaei-Ghaleh 2008, You 2006, Rezaei-Ghaleh 2007, Chicon 2006, Spink 2007b, Tubio 2007, Abuin 2007, Hong 2007, Spreti 2008, Okamura 2007, Jelinek 2008, Wysocka 2008, Lopes 2009a, Adriano 2008, Legowska 2009, Rodriguez-Martinez 2008]
- further papers [Pham 2008, Rodriguez-Martinez 2009, Solanki 2008, Demaneche 2009, Zelazko 2008, Telang 2009, Ju 2009, Linington 2008, Banerjee 2008b, Ye 2009, Cheung 2009, Lesner 2009, Deppe 2010, Yang 2008, Fricker 2008, Bruni 2009, Nakamura 2009, Roy 2009, Cai 2009, Castillo-Yanez 2009, Yang 2009, Abbasi 2009, Pietrusewicz 2009, Gesner-Apter 2009, Bayindir 2010]
- further papers [Raju 2009, Lopes 2009b, Lam 2010, Villalba-Villalba 2013, Balti 2012, Tamaki 2012, Spelzini 2011, Chen 2014, Marquez-Rios 2016, Catto 2018, Bibo-Verdugo 2015]
- 2 enzyme forms: A and B; Gadus morhua [Asgeirsson 1991]
- 2 enzyme forms: LCTa and LCTb; Lucilia cuprina [Casu 1994]
- Diabrotica virgifera virgifera; Diabrotica virgifera [Walters 2008]
- European catfish; Silurus glanis [Ulitina 2005]
- Sardinops sagax caerulea, Monterey sardine; Sardinops sagax [Castillo-Yanez 2006]
- alpha-chymotrypsin; Bos taurus [Ascenzi 1982, Fioretti 1994]
- chicken; Gallus gallus [Ryan 1965b]
- isoenzyme CTRA-1; Mus musculus [von Deimling 1991]
- rat; Rattus norvegicus [Matrai 2004]
- A0A977KR36; Branchiostoma japonicum [Li 2022]
- chy1 (Q9Y843); Metarhizium anisopliae [Screen 2000]
- CHY20 (U5KGX4); Penaeus californiensis [Navarrete-del-Toro 2015]
- Ctrb1 (P07338); Rattus norvegicus [Miao 2008]
- enc (Q9WZP2); Thermotoga maritima, Thermotoga maritima DSM 3109 [Hicks 1998]

References:
[Stein 1987] Stein, R.L.; Strimpler, A.M. Slow-binding inhibition of chymotrypsin and cathepsin G by the peptide aldehyde chymostatin (1987), Biochemistry, 26, 2611-2615.
[Guyonnet 1999] Guyonnet, V.; Tluscik, F.; Long, P.L.; Polanowski, A.; Travis, J. Purification and partial characterization of the pancreatic proteolytic enzymes trypsin, chymotrypsin and elastase from the chicken (1999), J. Chromatogr., 852, 217-225.
[Blow 1976] Blow, D.M. Structure and mechanism of chymotrypsin (1976), Acc. Chem. Res., 9, 145-152.
[Rick 1974] Rick, W. Chymotrypsin (1974), Methods Enzym. Anal. , 3rd Ed. (Bergmeyer, H. U. , ed. ), 1, 1045-1051.
[Ryan 1965a] Ryan, C.A Chicken chymotrypsin and turkey trypsin. Part I: Purification (1965), Arch. Biochem. Biophys., 110, 169-174.
[Ryan 1965b] Ryan, C.A.; Clary, J.J.; Tomimatsu, Y. Chicken chymotrypsin and turkey trypsin. Part II: Physical and enzymatic properties (1965), Arch. Biochem. Biophys., 110, 175-183.
[Williams 1983] Williams, D.A.; Batt, R.M.; Beynon, R.J. A simple procedure for purification of the zymogens and active forms of canine anionic trypsin, cationic trypsin and chymotrypsin (1983), Biochem. Soc. Trans., 11, 351.
[Ascenzi 1982] Ascenzi, P.; Menegatti, E.; Guarneri, M.; Bortolotti, F.; Antonini, E. Catalytic properties of serine proteases. 2. Comparison between human urinary kallikrein and human urokinase, bovine beta-trypsin, bovine thrombin, and bovine alpha-chymotrypsin (1982), Biochemistry, 21, 2483-2490.
[Bolognesi 1990] Bolognesi, M.; Pugliese, L.; Gatti, G.; Frigerio, F.; Coda, A.; Antolini, L.; Schnebli, H.P.; Menegatti, E.; Amiconi, G.; Ascenzi, P. X-ray crystal structute of the bovine alpha-chymotrypsin/eglin c complex at 2.6 A resolution (1990), J. Mol. Recognit., 3, 163-168.
[Capasso 1997] Capasso, C.; Rizzi, M.; Menegatti, E.; Ascenzi, P.; Bolognesi, M. Crystal structure of the bovine alpha-chymotrypsin:Kunitz inhibitor complex. An example of multiple protein:protein recognition sites (1997), J. Mol. Recognit., 10, 26-35.
[Scheidig 1997] Scheidig, A.J.; Hynes, T.R.; Pelletier, L.A.; Wells, J.A.; Kossiakoff, A.A. Crystal structures of bovine chymotrypsin and trypsin complexed to the inhibitors domain of Alzheimer's amyloid beta-protein precursor (APPI) and basic pancreatic trypsin inhibitor (BPTI): engineering of inhibitors with altered specificities (1997), Protein Sci., 6, 1806-1824.
[Asgeirsson 1991] Asgeirsson, B.; Bjarnason, J.B. Structural and kinetic properties of chymotrypsin from atlantic cod (Gadus morhua). Comparison with bovine chymotrypsin (1991), Comp. Biochem. Physiol. B, 99B, 327-335.
[von Deimling 1991] von Deimling, O.H.; Gr๖ning, J.; Gaa, A. Genetic and biochemical characterization of a new chymotrypsin isozyme of the house mouse, CTRA-1 (1991), Biochem. Genet., 29, 545-557.
[Casu 1994] Casu, R.E.; Pearson, R.D.; Jarmey, J.M.; Cadogan, L.C.; Riding, G.A.; Tellam, R.L. Excretory/secretory chymotrypsin from Lucilia cuprina: purification, enzymatic specificity and amino acid sequence deduced from mRNA (1994), Insect Mol. Biol., 3, 201-211.
[Al-Ajlan 1997] Al-Ajlan, A.; Bailey, G.S. Purification and partial characterization of camel anionic chymotrypsin (1997), Arch. Biochem. Biophys., 348, 363-368.
[Cutruzzola 1993] Cutruzzola, F.; Ascenzi, P.; Barra, D.; Bolognesi, M.; Menegatti, E.; Sarti, P.; Schnebli, H.P.; Tomova, S.; Amiconi, G. Selective oxidation of Met-192 in bovine alpha-chymotrypsin. Effect on catalytic and inhibitor binding properties (1993), Biochim. Biophys. Acta, 1161, 201-208.
[Carrea 1983] Carrea, G.; Pasta, P.; Antonini, E. Purification of chymotrypsin by subunit exchange chromatography on the denatured protein (1983), Biotechnol. Bioeng., 25, 1331-1339.
[Peterson 1995] Peterson, A.M.; Fernando, G.J.P.; Wells, M.A. Purification, characterization and cDNA sequence of an alkaline chymotrypsin from the midgut of Manduca sexta (1995), Insect Biochem. Mol. Biol., 25, 765-774.
[Fioretti 1994] Fioretti, E.; Angeletti, M.; Lupidi, G.; Coletta, M. Heterotropic modulation of the protease-inhibitor-recognition process. Cations effect the binding properties of alpha-chymotrypsin (1994), Eur. J. Biochem., 225, 459-465.
[Birk 1976] Birk, Y. A trypsin and chymotrypsin inhibitor from groundnuts (Arachis hypogaea) (1976), Methods Enzymol., 45, 716-722.
[Simon 2001] Simon, L.M.; Kotorman, M.; Garab, G.; Laczko, I. Structure and activity of alpha-chymotrypsin and trypsin in aqueous organic media (2001), Biochem. Biophys. Res. Commun., 280, 1367-1371.
[Ye 2001] Ye, X.Y.; Ng, T.B.; Rao, P.F. A Bowman-Birk-type trypsin-chymotrypsin inhibitor from broad beans (2001), Biochem. Biophys. Res. Commun., 289, 91-96.
[Simon 2002] Simon, L.M.; Kotorman, M.; Garab, G.; Laczko, I. Effects of polyhydroxy compounds on the structure and activity of alpha-chymotrypsin (2002), Biochem. Biophys. Res. Commun., 293, 416-420.
[Kotorman 2003] Kotorman, M.; Laczko, I.; Szabo, A.; Simon, L.M. Effects of Ca2+ on catalytic activity and conformation of trypsin and alpha-chymotrypsin in aqueous ethanol (2003), Biochem. Biophys. Res. Commun., 304, 18-21.
[Simon 2004] Simon, L.M.; Kotorman, M.; Szabo, A.; Garab, G.; Laczko, I. Effects of polyethylene glycol on stability of alpha-chymotrypsin in aqueous ethanol solvent (2004), Biochem. Biophys. Res. Commun., 317, 610-613.
[Djurdjevic-Pahl 2002] Djurdjevic-Pahl, A.; Hewage, C.; Malthouse, J.P. 13C-NMR study of the inhibition of delta-chymotrypsin by a tripeptide-glyoxal inhibitor (2002), Biochem. J., 362, 339-347.
[Case 2003] Case, A.; Huskey, W.P.; Stein, R.L. Enzymatic reaction of silent substrates: kinetic theory and application to the serine protease chymotrypsin (2003), Biochemistry, 42, 4727-4732.
[Belyaeva 2002] Belyaeva, E.A.; Gra, D.V.; Eremeev, N.L. On the mechanism of interaction of organic solvents with the active site of alpha-chymotrypsin (2002), Biochemistry (Moscow), 67, 1032-1036.
[Wesolowska 2001] Wesolowska, O.; Krokoszynska, I.; Krowarsch, D.; Otlewski, J. Enhancement of chymotrypsin-inhibitor/substrate interactions by 3 M NaCl (2001), Biochim. Biophys. Acta, 1545, 78-85.
[Kiczak 2001] Kiczak, L.; Kasztura, M.; Koscielska-Kasprzak, K.; Dadlez, M.; Otlewski, J. Selection of potent chymotrypsin and elastase inhibitors from M13 phage library of basic pancreatic trypsin inhibitor (BPTI) (2001), Biochim. Biophys. Acta, 1550, 153-163.
[Thompson 2003] Thompson, V.F.; Lawson, K.R.; Barlow, J.; Goll, D.E. Digestion of mu- and m-calpain by trypsin and chymotrypsin (2003), Biochim. Biophys. Acta, 1648, 140-153.
[Poerio 2003] Poerio, E.; Di Gennaro, S.; Di Maro, A.; Farisei, F.; Ferranti, P.; Parente, A. Primary structure and reactive site of a novel wheat proteinase inhibitor of subtilisin and chymotrypsin (2003), Biol. Chem., 384, 295-304.
[Smoum 2003] Smoum, R.; Rubinstein, A.; Srebnik, M. A study of the effect on nucleophilic hydrolytic activity of pancreatic elastase, trypsin, chymotrypsin, and leucine aminopeptidase by boronic acids in the presence of arabinogalactan: a subsequent study on the hydrolytic activity of chymotrypsin by boronic acids in the presence of mono-, di-, and trisaccharides (2003), Bioorg. Chem., 31, 464-474.
[Pochet 2000] Pochet, L.; Doucet, C.; Dive, G.; Wouters, J.; Masereel, B.; Reboud-Ravaux, M.; Pirotte, B. Coumarinic derivatives as mechanism-based inhibitors of alpha-chymotrypsin and human leukocyte elastase (2000), Bioorg. Med. Chem., 8, 1489-1501.
[Abell 2001] Abell, A.D.; Nabbs, B.K. Ring-deactivated hydroxymethylpyrroles as inhibitors of alpha-chymotrypsin (2001), Bioorg. Med. Chem., 9, 621-628.
[Han 2004] Han, M.S.; Oh, D.J.; Kim, D.H. Inhibition of alpha-chymotrypsin with thiol-bearing substrate analogues in the presence of zinc ion (2004), Bioorg. Med. Chem. Lett., 14, 701-705.
[Sato 2000] Sato, M.; Sasaki, T.; Kobayashi, M.; Kise, H. Time-dependent structure and activity changes of alpha-chymotrypsin in water/alcohol mixed solvents (2000), Biosci. Biotechnol. Biochem., 64, 2552-2558.
[Fernandez 2002] Fernandez, M.; Villalonga Mde, L.; Fragoso, A.; Cao, R.; Villalonga, R. Stabilization of alpha-chymotrypsin by modification with beta-cyclodextrin derivatives (2002), Biotechnol. Appl. Biochem., 36, 235-239.
[Fadnavis 2003] Fadnavis, N.W.; Bhaskar, V.; Kantam, M.L.; Choudary, B.M. Highly efficient "tight fit" immobilization of alpha-chymotrypsin in mesoporous MCM-41: a novel approach using precursor immobilization and activation (2003), Biotechnol. Prog., 19, 346-351.
[Gunther 2000] Gunther, R.; Thust, S.; Hofmann, H.J.; Bordusa, F. Trypsin-specific acyl-4-guanidinophenyl esters for alpha-chymotrypsin-catalysed reactions computational predictions, hydrolyses, and peptide bond formation (2000), Eur. J. Biochem., 267, 3496-3501.
[Bodi 2001] Bodi, A.; Kaslik, G.; Venekei, I.; Graf, L. Structural determinants of the half-life and cleavage site preference in the autolytic inactivation of chymotrypsin (2001), Eur. J. Biochem., 268, 6238-6246.
[Spreti 2001] Spreti, N.; Di Profio, P.; Marte, L.; Bufali, S.; Brinchi, L.; Savelli, G. Activation and stabilization of alpha-chymotrypsin by cationic additives (2001), Eur. J. Biochem., 268, 6491-6497.
[Yakoby 2004] Yakoby, N.; Raskin, I. A simple method to determine trypsin and chymotrypsin inhibitory activity (2004), J. Biochem. Biophys. Methods, 59, 241-251.
[Screen 2000] Screen, S.E.; St.Leger, R.J. Cloning, expression, and substrate specificity of a fungal chymotrypsin. Evidence for lateral gene transfer from an actinomycete bacterium (2000), J. Biol. Chem., 275, 6689-6694.
[Roussel 2001] Roussel, A.; Mathieu, M.; Dobbs, A.; Luu, B.; Cambillau, C.; Kellenberger, C. Complexation of two proteic insect inhibitors to the active site of chymotrypsin suggests decoupled roles for binding and selectivity (2001), J. Biol. Chem., 276, 38893-38898.
[O'Malley 2001] O'Malley, K.M.; Cooperman, B.S. Formation of the covalent chymotrypsin.antichymotrypsin complex involves no large-scale movement of the enzyme (2001), J. Biol. Chem., 276, 6631-6639.
[Kolodziej 2002] Kolodziej, S.J.; Wagenknecht, T.; Strickland, D.K.; Stoops, J.K. The three-dimensional structure of the human alpha 2-macroglobulin dimer reveals its structural organization in the tetrameric native and chymotrypsin alpha 2-macroglobulin complexes (2002), J. Biol. Chem., 277, 28031-28037.
[Chopin 2000] Chopin, V.; Stefano, G.; Salzet, M. Biochemical evidence of specific trypsin-chymotrypsin inhibitors in the rhynchobdellid leech, Theromyzon tessulatum (2000), J. Enzyme Inhib., 15, 367-379.
[Al-Ajlan 2000] Al-Ajlan, A.; Bailey, G.S. Purification and characterization of cationic chymotrypsin from the pancreas of the Arabian camel (Camelus dromedarius) (2000), Mol. Cell. Biochem., 203, 73-78.
[Komada 2002] Komada, A.; Yamauchi, Y.; Ikesue, K.; Fujita, T.; Nose, T.; Sakaguchi, K.; Shimohigashi, Y. Characteristic intra- and intermolecular interactions of dipeptide-chymotrypsin complex as specific structural essentials for enzyme inhibition (2002), Pept. Sci., 38, 179-182.
[Rajic 2001] Rajic, A.; Akihisa, T.; Ukiya, M.; Yasukawa, K.; Sandeman, R.M.; Chandler, D.S.; Polya, G.M. Inhibition of trypsin and chymotrypsin by anti-inflammatory triterpenoids from Compositae flowers (2001), Planta Med., 67, 599-604.
[Fischer 2002] Fischer, N.O.; McIntosh, C.M.; Simard, J.M.; Rotello, V.M. Inhibition of chymotrypsin through surface binding using nanoparticle-based receptors (2002), Proc. Natl. Acad. Sci. USA, 99, 5018-5023.
[Ulitina 2005] Ulitina, N.N.; Khablyuk, V.V.; Proskuryakov, M.T. Purification and properties of serine proteinases from European catfish Silurus glanis L. pancreas (2005), Appl. Biochem. Microbiol., 41, 139-144.
[Celej 2004] Celej, M.S.; Dandrea, M.G.; Campana, P.T.; Fidelio, G.D.; Bianconi, M.L. Superactivity and conformational changes on alpha-chymotrypsin upon interfacial binding to cationic micelles (2004), Biochem. J., 378, 1059-1066.
[Hengge 2004] Hengge, A.C.; Stein, R.L. Role of protein conformational mobility in enzyme catalysis: acylation of alpha-chymotrypsin by specific peptide substrates (2004), Biochemistry, 43, 742-747.
[Castillo 2006] Castillo, B.; Mendez, J.; Al-Azzam, W.; Barletta, G.; Griebenow, K. On the relationship between the activity and structure of PEG-alpha-chymotrypsin conjugates in organic solvents (2006), Biotechnol. Bioeng., 94, 565-574.
[von Elert 2004] von Elert, E.; Agrawal, M.K.; Gebauer, C.; Jaensch, H.; Bauer, U.; Zitt, A. Protease activity in gut of Daphnia magna: evidence for trypsin and chymotrypsin enzymes (2004), Comp. Biochem. Physiol. B Biochem. Mol. Biol., 137, 287-296.
[Tardioli 2005] Tardioli, P.W.; Sousa, R.J.; Giordano, R.C.; Giordano, R.L. Kinetic model of the hydrolysis of polypeptides catalyzed by alcalase immobilized on 10% glyoxyl-agarose (2005), Enzyme Microb. Technol., 36, 555-564.
[Singh 2005] Singh, N.; Jabeen, T.; Sharma, S.; Roy, I.; Gupta, M.N.; Bilgrami, S.; Somvanshi, R.K.; Dey, S.; Perbandt, M.; Betzel, C.; Srinivasan, A.; Singh, T.P. Detection of native peptides as potent inhibitors of enzymes. Crystal structure of the complex formed between treated bovine alpha-chymotrypsin and an autocatalytically produced fragment, IIe-Val-Asn-Gly-Glu-Glu-Ala-Val-Pro-Gly-Ser-Trp-Pro-Trp, at 2.2 angstroms resolution (2005), FEBS J., 272, 562-572.
[Nemoda 2006] Nemoda, Z.; Sahin-Toth, M. Chymotrypsin C (caldecrin) stimulates autoactivation of human cationic trypsinogen (2006), J. Biol. Chem., 281, 11879-11886.
[Abuin 2005] Abuin, E.; Lissi, E.; Duarte, R. Kinetics of N-glutaryl-L-phenylalanine p-nitroanilide hydrolysis catalyzed by alpha-chymotrypsin in aqueous solutions of dodecyltrimethylammonium bromide (2005), J. Colloid Interface Sci., 283, 539-543.
[Czapinska 2004] Czapinska, H.; Helland, R.; Smalas, A.O.; Otlewski, J. Crystal structures of five bovine chymotrypsin complexes with P1 BPTI variants (2004), J. Mol. Biol., 344, 1005-1020.
[Thompson 2006] Thompson, S.; Fawcett, M.C.; Pulman, L.B.; Self, C.H. A simple procedure for the photoregulation of chymotrypsin activity (2006), Photochem. Photobiol. Sci., 5, 326-330.
[Matrai 2004] Matrai, J.; Verheyden, G.; Krueger, P.; Engelborghs, Y. Simulation of the activation of alpha-chymotrypsin: analysis of the pathway and role of the propeptide (2004), Protein Sci., 13, 3139-3150.
[Shaw 2007] Shaw, A.; Saldajeno, M.L.; Kolkman, M.A.; Jones, B.E.; Bott, R. Structure determination and analysis of a bacterial chymotrypsin from Cellulomonas bogoriensis (2007), Acta Crystallogr. Sect. F, F63, 266-269.
[Walters 2008] Walters, F.S.; Stacy, C.M.; Lee, M.K.; Palekar, N.; Chen, J.S. An engineered chymotrypsin/cathepsin G site in domain I renders Bacillus thuringiensis Cry3A active against Western corn rootworm larvae (2008), Appl. Environ. Microbiol., 74, 367-374.
[Spink 2007a] Spink, E.; Hewage, C.; Malthouse, J.P. Determination of the structure of tetrahedral transition state analogues bound at the active site of chymotrypsin using 18O and 2H isotope shifts in the 13C NMR spectra of glyoxal inhibitors (2007), Biochemistry, 46, 12868-12874.
[Rezaei-Ghaleh 2008] Rezaei-Ghaleh, N.; Ramshini, H.; Ebrahim-Habibi, A.; Moosavi-Movahedi, A.A.; Nemat-Gorgani, M. Thermal aggregation of alpha-chymotrypsin: role of hydrophobic and electrostatic interactions (2008), Biophys. Chem., 132, 23-32.
[You 2006] You, C.; Arvizo, R.R.; Rotello, V.M. Regulation of alpha-chymotrypsin activity on the surface of substrate-functionalized gold nanoparticles (2006), Chem. Commun. (Camb. ), 2006, 2905-2907.
[Castillo-Yanez 2006] Castillo-Yanez, F.J.; Pacheco-Aguilar, R.; Garcia-Carreno, F.L.; de los Angeles Navarrete-Del Toro, M.; Lopez, M.F. Purification and biochemical characterization of chymotrypsin from the viscera of Monterey sardine (Sardinops sagax caeruleus) (2006), Food Chem., 99, 252-259.
[Rezaei-Ghaleh 2007] Rezaei-Ghaleh, N.; Ebrahim-Habibi, A.; Moosavi-Movahedi, A.A.; Nemat-Gorgani, M. Effect of polyamines on the structure, thermal stability and 2,2,2-trifluoroethanol-induced aggregation of alpha-chymotrypsin (2007), Int. J. Biol. Macromol., 41, 597-604.
[Chicon 2006] Chicon, R.; Lopez-Fandino, R.; Quiros, A.; Belloque, J. Changes in chymotrypsin hydrolysis of beta-lactoglobulin A induced by high hydrostatic pressure (2006), J. Agric. Food Chem., 54, 2333-2341.
[Spink 2007b] Spink, E.; Cosgrove, S.; Rogers, L.; Hewage, C.; Malthouse, J.P. 13C and 1H NMR studies of ionizations and hydrogen bonding in chymotrypsin-glyoxal inhibitor complexes (2007), J. Biol. Chem., 282, 7852-7861.
[Miao 2008] Miao, Q.; Sun, Y.; Wei, T.; Zhao, X.; Zhao, K.; Yan, L.; Zhang, X.; Shu, H.; Yang, F. Chymotrypsin B cached in rat liver lysosomes and involved in apoptotic regulation through a mitochondrial pathway (2008), J. Biol. Chem., 283, 8218-8228.
[Tubio 2007] Tubio, G.; Nerli, B.; Pico, G. Partitioning features of bovine trypsin and alpha-chymotrypsin in polyethyleneglycol-sodium citrate aqueous two-phase systems (2007), J. Chromatogr. B, 852, 244-249.
[Abuin 2007] Abuin, E.; Lissi, E.; Calderon, C. Kinetics of N-glutaryl-L-phenylalanine p-nitroanilide hydrolysis catalyzed by alpha-chymotrypsin in aqueous solutions of alkyltrimethylammonium bromides (2007), J. Colloid Interface Sci., 308, 573-576.
[Hong 2007] Hong, J.; Xu, D.; Gong, P.; Sun, H.; Dong, L.; Yao, S. Covalent binding of alpha-chymotrypsin on the magnetic nanogels covered by amino groups (2007), J. Mol. Catal. B, 45, 84-90.
[Spreti 2008] Spreti, N.; Mancini, M.V.; Germani, R.; Di Profio, P.; Savelli, G. Substrate effect on alpha-chymotrypsin activity in aqueous solutions of "big-head" ammonium salts (2008), J. Mol. Catal. B, 50, 1-6.
[Okamura 2007] Okamura, M.; Yokoyama, N.; Takabatake, N.; Okubo, K.; Ikehara, Y.; Igarashi, I. Modification of host erythrocyte membranes by trypsin and chymotrypsin treatments and effects on the in vitro growth of bovine and equine Babesia parasites (2007), J. Parasitol., 93, 208-211.
[Jelinek 2008] Jelinek, B.; Katona, G.; Fodor, K.; Venekei, I.; Graf, L. The crystal structure of a trypsin-like mutant chymotrypsin: the role of position 226 in the activity and specificity of S189D chymotrypsin (2008), Protein J., 27, 79-87.
[Wysocka 2008] Wysocka, M.; Lesner, A.; Legowska, A.; Ja?kiewicz, A.; Miecznikowska, H.; Rolka, K. Designing of substrates and inhibitors of bovine alpha-chymotrypsin with synthetic phenylalanine analogues in position P(1) (2008), Protein Pept. Lett., 15, 260-264.
[Lopes 2009a] Lopes, A.R.; Sato, P.M.; Terra, W.R. Insect chymotrypsins: chloromethyl ketone inactivation and substrate specificity relative to possible coevolutional adaptation of insects and plants (2009), Arch. Insect Biochem. Physiol., 70, 188-203.
[Adriano 2008] Adriano, W.S.; Mendonca, D.B.; Rodrigues, D.S.; Mammarella, E.J.; Giordano, R.L. Improving the properties of chitosan as support for the covalent multipoint immobilization of chymotrypsin (2008), Biomacromolecules, 9, 2170-2179.
[Legowska 2009] Legowska, A.; Debowski, D.; Lesner, A.; Wysocka, M.; Rolka, K. Introduction of non-natural amino acid residues into the substrate-specific P(1) position of trypsin inhibitor SFTI-1 yields potent chymotrypsin and cathepsin G inhibitors (2009), Bioorg. Med. Chem., 17, 3302-3307.
[Rodriguez-Martinez 2008] Rodriguez-Martinez, J.A.; Sola, R.J.; Castillo, B.; Cintron-Colon, H.R.; Rivera-Rivera, I.; Barletta, G.; Griebenow, K. Stabilization of alpha-chymotrypsin upon PEGylation correlates with reduced structural dynamics (2008), Biotechnol. Bioeng., 101, 1142-1149.
[Pham 2008] Pham, V.T.; Ewing, E.; Kaplan, H.; Choma, C.; Hefford, M.A. Glycation improves the thermostability of trypsin and chymotrypsin (2008), Biotechnol. Bioeng., 101, 452-459.
[Rodriguez-Martinez 2009] Rodriguez-Martinez, J.A.; Rivera-Rivera, I.; Sola, R.J.; Griebenow, K. Enzymatic activity and thermal stability of PEG-alpha-chymotrypsin conjugates (2009), Biotechnol. Lett., 31, 883-887.
[Solanki 2008] Solanki, K.; Gupta, M.N. Optimising biocatalyst design for obtaining high transesterification activity by alpha-chymotrypsin in non-aqueous media (2008), Chem. Cent. J., 2, 2.
[Demaneche 2009] Demaneche, S.; Chapel, J.P.; Monrozier, L.J.; Quiquampoix, H. Dissimilar pH-dependent adsorption features of bovine serum albumin and alpha-chymotrypsin on mica probed by AFM (2009), Colloids Surf. B Biointerfaces, 70, 226-231.
[Zelazko 2008] Zelazko, M.; Chrzanowska, J.; Polanowski, A. Pancreatic proteolytic enzymes of ostrich purified on immobilized protein inhibitors. Characterization of a new form of chymotrypsin (Chtr1) (2008), Comp. Biochem. Physiol. B, 151, 102-109.
[Telang 2009] Telang, M.A.; Giri, A.P.; Pyati, P.S.; Gupta, V.S.; Tegeder, M.; Franceschi, V.R. Winged bean chymotrypsin inhibitors retard growth of Helicoverpa armigera (2009), Gene, 431, 80-85.
[Ju 2009] Ju, H.Y.; Too, J.R.; Chang, C.; Shieh, C.J. Optimal alpha-chymotrypsin-catalyzed synthesis of N-Ac-Phe-Gly-NH(2) (2009), J. Agric. Food Chem., 57, 403-408.
[Linington 2008] Linington, R.G.; Edwards, D.J.; Shuman, C.F.; McPhail, K.L.; Matainaho, T.; Gerwick, W.H. Symplocamide A, a potent cytotoxin and chymotrypsin inhibitor from the marine Cyanobacterium Symploca sp (2008), J. Nat. Prod., 71, 22-27.
[Banerjee 2008b] Banerjee, D.; Pal, S.K. Conformational dynamics at the active site of alpha-chymotrypsin and enzymatic activity (2008), Langmuir, 24, 8163-8168.
[Ye 2009] Ye, X.; Bun Ng, T. A trypsin-chymotrypsin inhibitor with antiproliferative activity from small glossy black soybeans (2009), Planta Med., 75, 550-556.
[Cheung 2009] Cheung, A.H.; Wong, J.H.; Ng, T.B. Trypsin-chymotrypsin inhibitors from Vigna mungo seeds (2009), Protein Pept. Lett., 16, 277-284.
[Lesner 2009] Lesner, A.; Wysocka, M.; Solek, M.; Legowska, A.; Rolka, K. Low-molecular-weight aldehyde inhibitors of cathepsin g (2009), Protein Pept. Lett., 16, 408-410.
[Deppe 2010] Deppe, M.; Risopatron, J.; Sanchez, R. Trypsin and chymotrypsin are involved in the progesterone-induced acrosome reaction in canine spermatozoa (2010), Reprod. Domest. Anim., 45, 453-457.
[Yang 2008] Yang, Q.; Sun, L.; Zhang, D.; Qian, J.; Sun, Y.; Ma, L.; Sun, J.; Hu, X.; Tan, W.; Wang, W.; Zhu, C. Partial characterization of deltamethrin metabolism catalyzed by chymotrypsin (2008), Toxicol. In Vitro, 22, 1528-1533.
[Fricker 2008] Fricker, S.P.; Mosi, R.M.; Cameron, B.R.; Baird, I.; Zhu, Y.; Anastassov, V.; Cox, J.; Doyle, P.S.; Hansell, E.; Lau, G.; Langille, J.; Olsen, M.; Qin, L.; Skerlj, R.; Wong, R.S.; Santucci, Z.; McKerrow, J.H. Metal compounds for the treatment of parasitic diseases (2008), J. Inorg. Biochem., 102, 1839-1845.
[Bruni 2009] Bruni, N.; Di Maro, A.; Costantini, S.; Chambery, A.; Facchiano, A.M.; Ficca, A.G.; Parente, A.; Poerio, E. Redesigning the reactive site loop of the wheat subtilisin/chymotrypsin inhibitor (WSCI) by site-directed mutagenesis. A protein-protein interaction study by affinity chromatography and molecular modeling (2009), Biochimie, 91, 1112-1122.
[Nakamura 2009] Nakamura, H.; Watanabe, M.; Ban, H.S.; Nabeyama, W.; Asai, A. Synthesis and biological evaluation of boron peptide analogues of Belactosin C as proteasome inhibitors (2009), Bioorg. Med. Chem. Lett., 19, 3220-3224.
[Roy 2009] Roy, S.; Dutta, S.K. Genomic and cDNA cloning, expression, purification, and characterization of chymotrypsin-trypsin inhibitor from winged bean seeds (2009), Biosci. Biotechnol. Biochem., 73, 2671-2676.
[Cai 2009] Cai, J.; Rosenzweig, B.; Hamilton, A. Inhibition of chymotrypsin by a self-assembled DNA quadruplex functionalized with cyclic peptide binding fragments (2009), Chemistry, 15, 328-332.
[Castillo-Yanez 2009] Castillo-Yanez, F.; Pacheco-Aguilar, R.; Lugo-Sanchez, M.; Garcia-Sanchez, G.; Quintero-Reyes, I. Biochemical characterization of an isoform of chymotrypsin from the viscera of Monterey sardine (Sardinops sagax caerulea), and comparison with bovine chymotrypsin (2009), Food Chem., 112, 634-639.
[Yang 2009] Yang, F.; Su, W.; Lu, B.; Wu, T.; Sun, L.; Hara, K.; Cao, M. Purification and characterization of chymotrypsins from the hepatopancreas of crucian carp (Carassius auratus) (2009), Food Chem., 116, 860-866.
[Abbasi 2009] Abbasi, M.A.; Lodhi, M.A.; Ahmad, V.U.; Choudhary, M.I. Kinetics studies on the lignan class of natural compounds that inhibits alpha-chymotrypsin (2009), J. Asian Nat. Prod. Res., 11, 933-939.
[Pietrusewicz 2009] Pietrusewicz, E.; Sienczyk, M.; Oleksyszyn, J. Novel diphenyl esters of peptidyl alpha-aminoalkylphosphonates as inhibitors of chymotrypsin and subtilisin (2009), J. Enzyme Inhib. Med. Chem., 24, 1229-1236.
[Gesner-Apter 2009] Gesner-Apter, S.; Carmeli, S. Protease inhibitors from a water bloom of the cyanobacterium Microcystis aeruginosa (2009), J. Nat. Prod., 72, 1429-1436.
[Bayindir 2010] Bayindir, Z.S.; Yuksel, N. Characterization of niosomes prepared with various nonionic surfactants for paclitaxel oral delivery (2010), J. Pharm. Sci., 99, 2049-2060.
[Raju 2009] Raju, S.; Jayalakshmi, S.K.; Sreeramulu, K. Differential elicitation of proteases and protease inhibitors in two different genotypes of chickpea (Cicer arietinum) by salicylic acid and spermine (2009), J. Plant Physiol., 166, 1015-1022.
[Lopes 2009b] Lopes, J.L.; Valadares, N.F.; Moraes, D.I.; Rosa, J.C.; Araujo, H.S.; Beltramini, L.M. Physico-chemical and antifungal properties of protease inhibitors from Acacia plumosa (2009), Phytochemistry, 70, 871-879.
[Lam 2010] Lam, S.K.; Ng, T.B. A dimeric high-molecular-weight chymotrypsin inhibitor with antitumor and HIV-1 reverse transcriptase inhibitory activities from seeds of Acacia confusa (2010), Phytomedicine, 17, 621-625.
[Villalba-Villalba 2013] Villalba-Villalba, A.G.; Ramirez-Suarez, J.C.; Pacheco-Aguilar, R.; Valenzuela-Soto, E.M.; Lugo-Sanchez, M.E.; Figueroa-Soto, C.G. Purification and characterization of chymotrypsin from viscera of vermiculated sailfin catfish, Pterygoplichthys disjunctivus, Weber, 1991 (2013), Fish Physiol. Biochem., 39, 121-130.
[Balti 2012] Balti, R.; Bougherra, F.; Bougatef, A.; Hayet, B.; Nedjar-Arroume, N.; Dhulster, P.; Guillochon, D.; Nasri, M. Chymotrypsin from the hepatopancreas of cuttlefish (Sepia officinalis) with high activity in the hydrolysis of long chain peptide substrates: Purification and biochemical characterisation (2012), Food Chem., 130, 475-484.
[Navarrete-del-Toro 2015] Navarrete-del-Toro, M.A.; Garcia-Carreno, F.L.; Hernandez-Cortes, P.; Molnar, T.; Graf, L. Biochemical characterisation of chymotrypsin from the midgut gland of yellowleg shrimp, Penaeus californiensis (2015), Food Chem., 173, 147-155.
[Tamaki 2012] Tamaki, F.K.; Padilha, M.H.; Pimentel, A.C.; Ribeiro, A.F.; Terra, W.R. Properties and secretory mechanism of Musca domestica digestive chymotrypsin and its relation with Drosophila melanogaster homologs (2012), Insect Biochem. Mol. Biol., 42, 482-490.
[Spelzini 2011] Spelzini, D.; Farruggia, B.; Pico, G. Purification of chymotrypsin from pancreas homogenate by adsorption onto non-soluble alginate beads (2011), Process Biochem., 46, 801-805.
[Chen 2014] Chen, Q.; Zhang, J.; Zhao, K.; Li, W.; Miao, Q.; Sun, Y.; Zhao, X.; Wei, T.; Yang, F. Lysosomal chymotrypsin induces mitochondrial fission in apoptotic cells by proteolytic activation of calcineurin (2014), Protein Cell, 5, 643-647.
[Hicks 1998] Hicks, P.; Rinker, K.; Baker, J.; Kelly, R. Homomultimeric protease in the hyperthermophilic bacterium Thermotoga maritima has structural and amino acid sequence homology to bacteriocins in mesophilic bacteria (1998), FEBS Lett., 440, 393-398 .
[Marquez-Rios 2016] Marquez-Rios, E.; Cota-Arriola, O.; Villalba-Villalba, A.G.; Ezquerra-Brauer, J.M.; Ocano-Higuera, V.M.; Lopez-Corona, B.E.; Torres-Arreola, W. Chymotrypsin isolation from jumbo squid (Dosidicus gigas) hepatopancreas Partial characterization and effect on muscle collagen (2016), Food Sci. Biotechnol., 25, 1011-1016 .
[Catto 2018] Catto, C.; Secundo, F.; James, G.; Villa, F.; Cappitelli, F. alpha-Chymotrypsin Immobilized on a low-density polyethylene surface successfully weakens Escherichia coli biofilm formation (2018), Int. J. Mol. Sci., 19, 4003 .
[Bibo-Verdugo 2015] Bibo-Verdugo, B.; Rojo-Arreola, L.; Navarrete-del-Toro, M.A.; Garcia-Carreno, F. A chymotrypsin from the digestive tract of California Spiny Lobster, Panulirus interruptus purification and biochemical characterization (2015), Mar. Biotechnol., 17, 416-427 .
[Li 2022] Li, H.; Gao, Z.; Zhang, S. Localization of trypsin, chymotrypsin and elastase in the digestive tract of amphioxus Branchiostoma japonicum with implications to the origin of vertebrate pancreas (2022), Tissue Cell, 79, 101943.